Inhibition of apoptosis in human induced pluripotent stem cells during expansion in a defined culture using angiopoietin-1 derived peptide QHREDGS
Inhibition of apoptosis in human induced pluripotent stem cells during expansion in a defined culture using angiopoietin-1 derived peptide QHREDGS. Lan T. H. Dang, et al. Biomaterials. ;35(27):7786-7799. PMC4117357, Figure 9

Model depicting the postulated mechanism for increased QHREDGS-dependent hPSC survival, wherein the binding of QHREDGS to a β1-integrin receptor on the hPSC surface increases ILK, stimulating the upregulation of the pro-survival ERK1/2 signaling pathway and the eventual downregulation of caspase-dependent apoptotic pathways.

Automatic matches of the figure's words to Homo sapiens gene names (unchecked): CASP9, CASP5, MAPK1, MAPK3, CASP10, CASP7, CASP8, CASP6, ILK, CASP12, CASP3, CASP4, CASP14, CASP1, CASP2
